Kyoto Encyclopedia of Genes and Genomes (KEGG) analysis of the Cell Cycle Pathway in Trypanosoma cruzi-infected myoblasts
Trypanosoma cruzi Promotes Transcriptomic Remodeling of the JAK/STAT Signaling and Cell Cycle Pathways in Myoblasts. Lindice M. Nisimura, et al. Front Cell Infect Microbiol. 2020;10:255. PMC7313395, F3

Kyoto Encyclopedia of Genes and Genomes (KEGG) analysis of the Cell Cycle Pathway in Trypanosoma cruzi-infected myoblasts. The Cell Cycle Pathway obtained from the KEGG platform was used as template to highlight the effect of Brazil (A), CL (B), Tulahuen (C), and Y (D) strain in L6E9 rat myoblasts. Blue boxes indicate genes that were significantly upregulated (>1.5-fold), and red boxes indicate those that were significantly downregulated (<-1.5-fold). Yellow boxes indicate genes that showed no significant alteration in infected vs. control cultures, and white boxes indicate genes that were absent in the analysis (i.e., those that for any reason did not match the exclusion criteria; e.g., a positive signal in all four biological replicas of each group). Distinct stimuli can regulate the expression of cyclins and cyclin-dependent kinases (CDKs) and transcription factors (E2F5, and E2F1, 2, and 3) that coordinate cell cycle progression, DNA biosynthesis, and S-phase protein synthesis.

Candidate Homo sapiens genes, from OCR of the figure and alias matching: RAD21, SKP2, LAP, STAG2, ATM
